Reaction: ethanol (MNXM1108092) + an oxidized c-type cytochrome (MNXM230) = Cytochromes-C-Reduced (MNXM537) + acetaldehyde (MNXM75)
Not balanced or not checked.
Compounds:
- ethanol (MNXM1108092; chebi:16236), C2H6O, charge 0, SMILES CCO
- an oxidized c-type cytochrome (MNXM230; metacycM:Cytochromes-C-Oxidized), C34H32FeN4O4S2*2, charge -1, SMILES [*]SC(C)C1=C(C)C2=CC3=C(C(C)S[*])C(C)=C4C=C5C(C)=C(CCC(=O)[O-])C6=[N+]5[Fe-]5(N7C(=CC1=[N+]25)C(C)=C(CCC(=O)[O-])C7=C6)N43
- Cytochromes-C-Reduced (MNXM537; seedM:cpd26785), C34H32FeN4O4S2*2, charge -2, SMILES [*]SC(C)C1=C(C)C2=CC3=C(C(C)S[*])C(C)=C4C=C5C(C)=C(CCC(=O)[O-])C6=[N+]5[Fe-2]5(N2C1=CC1=C(C)C(CCC(=O)[O-])=C([CH+]6)N15)N43
- acetaldehyde (MNXM75; chebi:15343), C2H4O, charge 0, SMILES CC=O

The same reaction in each source database:
- ModelSEED: Ethanol + Cytochromes-C-Oxidized = 2 H+ + Acetaldehyde + Cytochromes-C-Reduced

Names: RXN-12491.c

Source identifiers: ModelSEED rxn22945
MetaNetX MNXR176434
